A biochemical reaction

[Equation]
(S)-Lactate + 2 NAD+ + 2 Reduced ferredoxin <=> Pyruvate + 2 NADH + 2 Oxidized ferredoxin

[Compounds]
- NAD+ (C00003, C21H28N7O14P2)
- NADH (C00004, C21H29N7O14P2)
- Pyruvate (C00022, C3H4O3)
- Reduced ferredoxin (C00138)
- Oxidized ferredoxin (C00139)
- (S)-Lactate (C00186, C3H6O3)

[Substrate-product pairs]
- Pyruvate / (S)-Lactate (RC00044)

[Pathways]
- Pyruvate metabolism (map00620)
- Metabolic pathways (map01100)

The reaction described above: (S)-lactate:NAD+,ferredoxin oxidoreductase
KEGG reaction R13050

[Enzymes]
- 1.3.1.111 geranylgeranyl-bacteriochlorophyllide a reductase (EC 1.1.1.436)

[Orthologs]
- lactate dehydrogenase (NAD+,ferredoxin) subunit LctD (lctD, K26113)
- lactate dehydrogenase (NAD+,ferredoxin) subunit LctC (lctC, K26114)
- lactate dehydrogenase (NAD+,ferredoxin) subunit LctB (lctB, K26115)

[References]
- Weghoff MC et al. A novel mode of lactate metabolism in strictly anaerobic bacteria. Environ Microbiol 17:670-7 (2015) PMID:24762045
